Pathway figure: Proposed signaling pathway of mmLDL-induced, TLR4/Syk-dependent ROS generation and proinflammatory cytokine expression
Paper: Macrophages generate reactive oxygen species in response to minimally oxidized LDL: TLR4- and Syk-dependent activation of Nox2. Yun Soo Bae, et al. Circ Res. ;104(2):210-218. PMC2720065, F8
Possible Homo sapiens genes, matched automatically to the figure's text: TLR4, CD14, SYK, MYD88

Caption: A proposed signaling pathway of mmLDL-induced, TLR4/Syk-dependent ROS generation and proinflammatory cytokine expression.
